Caption: The ubiquitin-proteasome pathway. Proteins are first tagged with ubiquitin and subsequently recognized and degraded by the proteasome. This system includes ubiquitin, ubiquitin-activating enzymes (E1s), ubiquitin-conjugating enzymes (E2s), and ubiquitin-protein ligases (E3s), which mediate the ubiquitination process. The process also involves deubiquitinating enzymes (DUBs) and proteasomal degradation facilitated by the 26S proteasome
Paper: Portrait of WWP1: the current state in human cancer. Jiaming Lei, et al. Front Cell Dev Biol. 2024;12(NA). PMC11821962, F3
Pathway figure: Ubiquitin-proteasome pathway
